Forkhead Box Protein O1 (FoxO1) in Stroke: A Literature Review
Role of Forkhead Box Protein O1 (FoxO1) in Stroke: A Literature Review. Sichao Guo, et al. Aging Dis. 2022 Apr;13(2):521-533. PMC8947839, F5

Schematic model for role of FoxO1 in oxidative injury. The SIRT1-mediated deacetylation and activation of FoxO1 can promote the synthesis of antioxidants including catalase and SOD. After stroke, the anti-oxidation pathway mediated by SIRT1 is inhibited. This may further lead to the increasing of oxidative stress. The solid line represents the pathway that occurs after stroke, and the dotted line represents the pathway suppressed after stroke.
